GUCA1A: pathway-derived functional interactions
Reactome functional interaction network. Organism: Homo sapiens.

- GUCA1A acts on [activation] GUCA1C, SLC25A18, SLC25A22.
- GUCA1A is functionally linked, without direction, to [activation, inhibition, same complex, shared input] GUCY2D, GUCY2F.
- GUCA1A is functionally linked, without direction, to [same reaction] GUCA1B.